MY11 exerts antitumor effects through activation of the NFKB/PUMA signaling pathway in breast cancer
MY11 exerts antitumor effects through activation of the NF-κB/PUMA signaling pathway in breast cancer. Qun Ye, et al. Invest New Drugs. 2022;40(5):922-933. PMC9395444, F7

Schematic diagram summarizing the mechanisms of action of MY11 in cancer cells

Candidate Mus musculus genes, from OCR of the figure and alias matching: Ccnd1, Och, Bax
